HlyD family secretion protein
KEGG ortholog K02022
Symbol: ABC.MR.TX

## Functional classification
- KEGG Orthology (KO) > Not Included in Pathway or Brite > Unclassified: signaling and cellular processes > Structural proteins

## Cross-references
- COG: COG0845
